EC 3.6.1.3: adenosinetriphosphatase (BRENDA)
Class: Hydrolases > Acting on acid anhydrides > In phosphorus-containing anhydrides
BRENDA pathways: oxidative phosphorylation
KEGG pathways: Biosynthesis of secondary metabolites; Purine metabolism; Pyrimidine metabolism
MetaCyc pathways: ATP biosynthesis; UTP and CTP dephosphorylation I; pyrimidine deoxyribonucleotides biosynthesis from CTP; pyrimidine deoxyribonucleotides de novo biosynthesis I; pyrimidine deoxyribonucleotides de novo biosynthesis III; pyrimidine deoxyribonucleotides de novo biosynthesis IV